[Dihydrolipoyllysine-residue acetyltransferase] S-acetyldihydrolipoyllysine (cpd19180) in ModelSEED biochemistry

formula C10H18NO2RS2, charge 0; SMILES *NC(=O)CCCCC(S)CCSC(C)=O

Synonyms: S-Acetyldihydrolipoamide-E

KEGG C16255

Formed in:
- Acetyl-CoA + Enzyme N6-(dihydrolipoyl)lysine <=> CoA + [Dihydrolipoyllysine-residue acetyltransferase] S-acetyldihydrolipoyllysine (rxn31433)
- Pyruvate + H+ + Enzyme N6-(lipoyl)lysine <=> CO2 + [Dihydrolipoyllysine-residue acetyltransferase] S-acetyldihydrolipoyllysine (rxn39306)
- 2-Hydroxyethyl-ThPP + Enzyme N6-(lipoyl)lysine <=> TPP + [Dihydrolipoyllysine-residue acetyltransferase] S-acetyldihydrolipoyllysine (rxn39387)